Caption: Theoretical model for the multidirectional interplays between mitochondrial oxidative stress, metabolic status, inflammation and cell death in RA. Mitochondria play essential roles at the crossroads of metabolism and innate immunity []. Thus, mitochondrial dysfunction derived from several danger signals could activate TCA disruption and thereby favoring a vicious cycle of oxidative/mitochondrial stress. In fact, oxidative damage in synovial tissue is associated with in vivo hypoxic status, high lactate and low glucose levels []. Mitochondrial dysfunction can act through modulating innate immunity via redox-sensitive inflammatory pathways (i.e., NF-κB) or direct activation of the inflammasome. Inflammasome activation and NF-κB pathway could work together to activate inflammatory cytokines, thereby leading to overstimulation of the inflammatory response. On the other hand, mitochondria also have a central position in regulating cell death. In this sense, the two main regulated cell death pathways, apoptosis and autophagy, cooperate in a balanced interaction that promotes cell survival or cell death. Additionally, NF-κB could restrict inflammasome activation via elimination of damaged mitochondria through p-62-dependent clearance of damaged mitochondria as well as autophagy modulate NF-κB activation []. Additionally, multiple evidence suggests that pathological processes in RA can be shaped by epigenetic mechanisms and that mitochondria are involved in epigenetic regulation []. Natural bioactive agents of a healthy diet could protect mitochondria and inhibit the overactivation of mitochondrial oxidative stress and the associated inflammatory response that define RA.
Paper: Mitochondrial Dysfunction and Oxidative Stress in Rheumatoid Arthritis. María José López-Armada, et al. Antioxidants (Basel). 2022 Jun;11(6):1151. PMC9220001, F1
Pathway figure: Mitochondrial Dysfunction and Oxidative Stress in Rheumatoid Arthritis
